GDF-15 in Diabetes:
Growth Differentiation Factor-15 and Its Role in Diabetes and Cardiovascular Disease. Adrian C. Eddy, et al. Cytokine Growth Factor Rev. ;57:11-18. PMC7897243, F3

Several environments can lead to increased GDF-15 expression including increased blood glucose and reactive oxygen species, which are both common in pre-diabetes and type 2 diabetes mellitus. To combat these, GDF-15 activates the JAK/STAT6 pathway, promoting the shift in M1 pro-inflammatory macrophages to M2 anti-inflammatory macrophages. This shift helps to increase insulin sensitivity, while GDF-15 activation of PI3K/Akt pathway additionally acts to decrease apoptosis.

Automatic matches of the figure's words to Homo sapiens gene names (unchecked): GDF15, JAK1, JAK2, JAK3, TYK2, STAT6, AKT1, AKT2, AKT3, PIK3CA, PIK3CB, PIK3CD, PIK3CG, PIK3R3, PIK3R4, PIK3R5, PIK3R6, PIK3R1, PIK3R2
